Automatic matches of the figure's words to Homo sapiens gene names (unchecked): STIM1, RYR2, TRPC1, ORAI1, RYR3

Caption: Ca2+ channels in the ER involved in regulating phosphorylation of tau, production of Aβ, which deposited in APs and NFTs, leading to impair learning ability via influencing synaptic plasticity. The accumulation of Aβ in the neuronal cells induces the Ca2+ influx from the intracellular Ca2+ store, ER. In addition, Ca2+ depletion from ER triggers a sustained extracellular Ca2+ influx to the cytosol via a SOCE pathway, including TRPC1 and Orai1 by activating the STIM. During these processes, InsP3R and RyR2 played important roles in inducing Ca2+ influx from ER to cytosol, which results in regulating synaptic plasticity, phosphorylation of tau, deposition of Aβ, leading to cognitive impairment.
Paper: Elevating the Levels of Calcium Ions Exacerbate Alzheimer’s Disease via Inducing the Production and Aggregation of β-Amyloid Protein and Phosphorylated Tau. Pei-Pei Guan, et al. Int J Mol Sci. 2021 Jun;22(11):5900. PMC8198078, F2
Pathway figure: Elevating the Levels of Calcium Ions Exacerbate Alzheimer’s Disease via Inducing the Production and Aggregation of Beta-Amyloid Protein and Phosphorylated Tau
